MNXR205547: reaction in the MetaNetX namespace

Reaction: 6-Hydroxymelatonin-Sulfate (MNXM1581297) = sulfite (MNXM726339) + 6-hydroxymelatonin (MNXM730977)
Not balanced or not checked.
Compounds:
- 6-Hydroxymelatonin-Sulfate (MNXM1581297; vmhM:CE2120), C13H16N2O7S, charge -2, SMILES COC1=C([O-])C=C2NC=C(CCN=C(C)[O-])C2=C1.O=S(=O)(O)O
- sulfite (MNXM726339; chebi:17359), O3S, charge -2, SMILES O=S([O-])[O-]
- 6-hydroxymelatonin (MNXM730977; chebi:2198), C13H16N2O3, charge 0, SMILES COC1=CC2=C(C=C1O)NC=C2CCNC(C)=O

The same reaction in each source database:
- VMH HMR_4549: h + 6-Hydroxymelatonin-Sulfate => Sulfite + 6-Hydroxymelatonin
